Protein complexes predicted from mass spectrometry experiments, hu.MAP 3.0, confidence level 1 of 6 (1 is the highest)
Organism: Homo sapiens

Complex 04080.1: AGFG2, NAT2, DNAH7, STARD7
Complex 04081.1: CASTOR2, GRB10, NRF1, WDR59, SEH1L, WDR24, MIOS
Complex 04082.1: SYN3, SYN2
Complex 04083.1: SPAG9, SMCO1, MREG
Complex 04084.1: YLPM1, CCDC70, RBMXL1, SLTM
Complex 04085.1: RBMS1, PABPC4
Complex 04086.1: HOXB1, HOXD1
Complex 04087.1: HIVEP1, ACADL, AFAP1L1, SELENOS, KLHDC2
Complex 04088.1: CACNG1, TMEM222, MFSD1
Complex 04089.1: TTYH2, PILRB
Complex 04090.1: GATC, QRSL1, COQ6
Complex 04091.1: BNIP5, TBC1D17, MMACHC
Complex 04092.1: MAPK8, MAPK9, DUSP8, STK11IP
Complex 04093.1: MATCAP1, CITED1, BDH2
Complex 04094.1: KERA, STK11IP
Complex 04095.1: NDST3, NDST4
Complex 04096.1: ZC3H14, GPALPP1
Complex 04097.1: CLU, GPAM
Complex 04098.1: CD46, Q309B1
Complex 04099.1: SLC4A8, ADCK2
Complex 04100.1: WNT9A, ZNF77, ADGRF1, OIT3, EPDR1
Complex 04101.1: SYNJ1, REPS2, REPS1
Complex 04102.1: TFEC, MITF, TFEB, TFE3
Complex 04103.1: PEA15, RASA2
Complex 04104.1: LALBA, CSN3, ELP6, ELP5, ELP4, PIPOX
Complex 04105.1: ZXDB, FBXO38, ARB2A
Complex 04106.1: BRCA2, PALB2
Complex 04107.1: ZNF821, MBD3L2
Complex 04108.1: SLC6A1, TMEM242
Complex 04109.1: TPGS1, SAMD12
Complex 04110.1: GADD45G, DUSP4
Complex 04111.1: TSPAN6, CLEC5A
Complex 04112.1: TNFAIP1, FLNC, MTURN
Complex 04113.1: RBMX, ZNF326
Complex 04114.1: FBLN2, ZNF440
Complex 04115.1: MRPS12, MRPS34, NOA1, MRPS18C
Complex 04116.1: NDP, CST9L
Complex 04117.1: FBXO27, BOC
Complex 04118.1: ALDH18A1, RAB8A
Complex 04119.1: GTF2A1, GTF2A2, TBPL1
